Complex: Cry1-Per1 complex
Organism: Homo sapiens
Complex Portal accession: CPX-3222
Assembly: Heterodimer

Gradually accumulates in the nucleus to negatively regulate CLOCK-BMAL (CPX-3229, CPX-3230) -dependent transactivation of genes in a delayed negative feedback mechanism which generates circadian rhythms. Phosphorylation of PER1 by CSNK1D/CSNK1E (P48730/P49674) effects stability and nuclear localisation of the complex. Phosphorylation of CRY1 Ser-71 stimulates the direct binding of FBXL3 (Q9UKT7), targeting it for ubiquitin-mediated degradation.

Properties: May bind FAD and zinc (see murine CRY1-PER2 complex, CPX-3209).

Gene Ontology: circadian regulation of gene expression (GO:0032922); negative regulation of transcription, DNA-templated (GO:0045892); negative regulation of circadian rhythm (GO:0042754); Cry-Per complex (GO:1990512)

Components:
- PER1 (Period circadian protein homolog 1, UniProt O15534), 1 copy
- CRY1 (Cryptochrome-1, UniProt Q16526), 1 copy

Evidence: biological system reconstruction evidence based on homology evidence used in manual assertion (ECO:0005610)
References: PMID 23887727